NBL1 (Homo sapiens): relations recorded in Comparative Toxicogenomics Database
Gene-to-gene relations here were derived automatically, often by joining two papers through a shared chemical. They need not mean that one gene acts on the other.

NBL1 has its expression controlled by NOG [PMID 27188386].
NBL1 is affected by 14-Deoxy-11,12-didehydroandrographolide [PMID 22101062]; 17beta-hydroxy-5alpha-androstan-3-one [PMID 29581250]; 2,3,7,8-tetrachlorodibenzodioxine [PMID 19933214, 20106945, 21632981]; 2-methylcholine [PMID 21179406]; 5-fluorouracil [PMID 16709241]; Arsenic [PMID 24675094]; CH-223191 [PMID 28655636]; N-methyl-N'-nitro-N-nitrosoguanidine [PMID 12634122]; O-methyleugenol [PMID 32234424]; Rosiglitazone [PMID 17639046]; acrylamide [PMID 28959563, 32763439]; aflatoxin B1 [PMID 22100608, 33354967]; all-trans-retinoic acid [PMID 17431108]; atrazine [PMID 22378314]; benzo[a]pyrene [PMID 27901495, 32234424]; calcitriol [PMID 21592394]; carbamazepine [PMID 25979313]; chromium(6+) [PMID 28596144]; cisplatin [PMID 27392435]; cobalt dichloride [PMID 19376846]; diazinon [PMID 22964155]; dorsomorphin [PMID 27188386]; doxorubicin [PMID 29803840]; entinostat [PMID 27188386]; lead(0) [PMID 28903495].
NBL1 is affected by methotrexate [PMID 17400583]; methylmercury chloride [PMID 28001369]; paracetamol [PMID 22230336]; temozolomide [PMID 31758290]; testosterone [PMID 21592394]; trichostatin A [PMID 24935251]; valproic acid [PMID 17963808, 23179753, 25979313, 26272509, 27188386, 29154799]; volatile organic compound [PMID 20823639].